Pathway: thiamine diphosphate biosynthesis
Organism: Bacillus cereus (strain ATCC 14579 / DSM 31 / CCUG 7414 / JCM 2152 / NBRC 15305 / NCIMB 9373 / NCTC 2599 / NRRL B-3711)

Class: Cofactor biosynthesis

Member: Phosphomethylpyrimidine synthase, gene thiC (BC_5227), UniProt Q815D5, EC 4.1.99.17
  5-amino-1-(5-phospho-beta-D-ribosyl)imidazole + S-adenosyl-L-methionine = 4-amino-2-methyl-5-(phosphooxymethyl)pyrimidine + CO + 5'-deoxyadenosine + formate + L-methionine + 3 H(+) [RHEA:24840]
  Cofactors: [4Fe-4S] cluster
  Function: Catalyzes the synthesis of the hydroxymethylpyrimidine phosphate (HMP-P) moiety of thiamine from aminoimidazole ribotide (AIR) in a radical S-adenosyl-L-methionine (SAM)-dependent reaction.
  Evidence for the pathway: by sequence model
Member: Thiazole synthase, gene thiG (BC_0749), UniProt Q81HQ5, EC 2.8.1.10
  [ThiS sulfur-carrier protein]-C-terminal-Gly-aminoethanethioate + 2-iminoacetate + 1-deoxy-D-xylulose 5-phosphate = [ThiS sulfur-carrier protein]-C-terminal Gly-Gly + 2-[(2R,5Z)-2-carboxy-4-methylthiazol-5(2H)-ylidene]ethyl phosphate + 2 H2O + H(+) [RHEA:26297]
  Location: Cytoplasm
  Function: Catalyzes the rearrangement of 1-deoxy-D-xylulose 5-phosphate (DXP) to produce the thiazole phosphate moiety of thiamine. Sulfur is provided by the thiocarboxylate moiety of the carrier protein ThiS. In vitro, sulfur can be provided by H(2)S.
  Evidence for the pathway: by sequence model
Member: Probable tRNA sulfurtransferase, gene thiI (BC_4647), UniProt Q817B1, EC 2.8.1.4
  [ThiI sulfur-carrier protein]-S-sulfanyl-L-cysteine + a uridine in tRNA + 2 reduced [2Fe-2S]-[ferredoxin] + ATP + H(+) = [ThiI sulfur-carrier protein]-L-cysteine + a 4-thiouridine in tRNA + 2 oxidized [2Fe-2S]-[ferredoxin] + AMP + diphosphate [RHEA:24176]
  [ThiS sulfur-carrier protein]-C-terminal Gly-Gly-AMP + S-sulfanyl-L-cysteinyl-[cysteine desulfurase] + AH2 = [ThiS sulfur-carrier protein]-C-terminal-Gly-aminoethanethioate + L-cysteinyl-[cysteine desulfurase] + A + AMP + 2 H(+) [RHEA:43340]
  Location: Cytoplasm
  Evidence for the pathway: by sequence model

Sub-pathway: 4-methyl-5-(2-phosphoethyl)-thiazole from 5-(2-hydroxyethyl)-4-methylthiazole
Step 1 of 1: Hydroxyethylthiazole kinase, gene thiM (BC_0419), UniProt Q81IG9, EC 2.7.1.50
  5-(2-hydroxyethyl)-4-methylthiazole + ATP = 4-methyl-5-(2-phosphooxyethyl)-thiazole + ADP + H(+) [RHEA:24212]
  Cofactors: Mg(2+)
  Evidence for the pathway: by sequence model

Sub-pathway: thiamine phosphate from 4-amino-2-methyl-5-diphosphomethylpyrimidine and 4-methyl-5-(2-phosphoethyl)-thiazole
Step 1 of 1: Thiamine-phosphate synthase, gene thiE (BC_0420), UniProt Q81IG8, EC 2.5.1.3
  2-[(2R,5Z)-2-carboxy-4-methylthiazol-5(2H)-ylidene]ethyl phosphate + 4-amino-2-methyl-5-(diphosphooxymethyl)pyrimidine + 2 H(+) = thiamine phosphate + CO2 + diphosphate [RHEA:47844]
  2-(2-carboxy-4-methylthiazol-5-yl)ethyl phosphate + 4-amino-2-methyl-5-(diphosphooxymethyl)pyrimidine + 2 H(+) = thiamine phosphate + CO2 + diphosphate [RHEA:47848]
  4-methyl-5-(2-phosphooxyethyl)-thiazole + 4-amino-2-methyl-5-(diphosphooxymethyl)pyrimidine + H(+) = thiamine phosphate + diphosphate [RHEA:22328]
  Cofactors: Mg(2+)
  Evidence for the pathway: by sequence model
